MNXR101811: Beta-N-acetylhexosaminidase, lysosomal

Reaction: N-acetyl-D-glucosamine (MNXM1105935) + Keratan sulfate I, degradation product 14 (MNXM8787) = Keratan sulfate I, degradation product 13 (MNXM11982) + H2O (WATER)
Not balanced or not checked.

The same reaction in each source database:
- BiGG NACHEX12ly (Beta-N-acetylhexosaminidase, lysosomal): N-Acetyl-D-glucosamine + Keratan sulfate I, degradation product 14 = H2O H2O + Keratan sulfate I, degradation product 13
